MIR1277 (Homo sapiens): relations recorded in Comparative Toxicogenomics Database

MIR1277 is affected by Licochalcone B [PMID 33647349]; sodium arsenite [PMID 34032870].